Reaction: a 3-oxo-C78-alpha-mycolate-[pks13] (MNXM10088) = a C78-alpha-mycolate-[pks13] (MNXM10858)
Not balanced or not checked.

The same reaction in each source database:
- ModelSEED: 2 H+ + 3-oxo-C78-alpha-mycolate-pks13 = C78-alpha-mycolate-pks13

Names: 3-oxo-C78-alpha-mycolate-reductase; RXN1G-1486.c
EC numbers: 1.-.-.-
Source identifiers: ModelSEED rxn26565
MetaNetX MNXR177802
